Organisms with evidence: Bacillus alcalophilus, Bacillus amyloliquefaciens, Bacillus badius, Bacillus cereus, Bacillus circulans, Bacillus coagulans, Bacillus firmus, Bacillus licheniformis, Bacillus megaterium, Bacillus psychrosaccharolyticus, Bacillus pumilus, Bacillus racemilacticus, Bacillus subtilis, Bacillus thuringiensis, Brochothrix thermosphacta, Chlorobaculum thiosulfatiphilum, Desulfotomaculum nigrificans, Exiguobacterium acetylicum, Flexibacter elegans, Geobacillus stearothermophilus, Lactococcus lactis cremoris, Listeria grayi, Myxococcus fulvus, Pimelobacter simplex, Prevotella melaninogenica, Psychrobacillus insolitus, Salinivibrio costicola, Sporolactobacillus inulinus, Sporosarcina ureae, Staphylococcus aureus, Staphylococcus capitis, Staphylococcus cohnii, Staphylococcus epidermidis, Staphylococcus haemolyticus, Staphylococcus hominis, Staphylococcus saprophyticus, Staphylococcus simulans, Staphylococcus warneri, Thermoplasma acidophilum, Thermus aquaticus, Thermus thermophilus, [Bacillus] aminovorans, [Brevibacterium] halotolerans
Source: MetaCyc

Reaction steps:
1. H+ + all-trans-heptaprenyl diphosphate + 1,4-dihydroxy-2-naphthoate => demethylmenaquinol-7 + diphosphate + CO2 (EC 2.5.1.74)
   enzyme: 1,4-dihydroxy-2-naphthoate heptaprenyltransferase [Bacillus subtilis], encoded by menA (BSU38490)
2. S-adenosyl-L-methionine + demethylmenaquinol-7 => menaquinol-7 + S-adenosyl-L-homocysteine + H+ (EC 2.1.1.163)
   enzyme: S-adenosylmethionine:2-demethylmenaquinol-7 methyltransferase [Geobacillus stearothermophilus], encoded by menH (O86169)

Genes (2): menA, menH

The pathway described above is: menaquinol-7 biosynthesis

Identifier: PWY-5839
Synonyms: vitamin K2 biosynthesis; menaquinone-7 biosynthesis
Pathway class: Menaquinol Biosynthesis
Part of: superpathway of menaquinol-7 biosynthesis
Expected taxonomic range: Archaea; Bacteria
References: PMID 6127606

Summary:
For more informatiuon about this pathway, please see superpathway of menaquinol-7 biosynthesis.
